MNXR160325: Omega-6 desaturase (14:0/18:2(9Z,12Z)) (PC sn-2)

Reaction: Phosphatidylcholine(14:0/18:1(9Z)) (MNXM1093706) + 2 NADH (MNXM10) + 2 Ferricytochrome b5 (MNXM726596) + O2 (MNXM735438) = Phosphatidylcholine(14:0/18:2(9Z,12Z)) (MNXM1093707) + 2 Ferrocytochrome b5 (MNXM726614) + 2 NAD(+) (MNXM8) + 2 H2O (WATER)
Not balanced or not checked.
Compounds:
- Phosphatidylcholine(14:0/18:1(9Z)) (MNXM1093706; biggM:pc1401819Z)
- NADH (MNXM10; chebi:57945), C21H27N7O14P2, charge -2, SMILES NC(=O)C1=CN([C@@H]2O[C@H](COP(=O)([O-])OP(=O)([O-])OC[C@H]3O[C@@H](N4C=NC5=C4N=CN=C5N)[C@H](O)[C@@H]3O)[C@@H](O)[C@H]2O)C=CC1
- Ferricytochrome b5 (MNXM726596; biggM:ficytb5)
- O2 (MNXM735438; chebi:15379), O2, charge 0, SMILES O=O
- Phosphatidylcholine(14:0/18:2(9Z,12Z)) (MNXM1093707; biggM:pc140182n6)
- Ferrocytochrome b5 (MNXM726614; biggM:focytb5)
- NAD(+) (MNXM8; chebi:57540), C21H26N7O14P2, charge -1, SMILES NC(=O)C1=CC=C[N+]([C@@H]2O[C@H](COP(=O)([O-])OP(=O)([O-])OC[C@H]3O[C@@H](N4C=NC5=C4N=CN=C5N)[C@H](O)[C@@H]3O)[C@@H](O)[C@H]2O)=C1
- H2O (WATER; mnx:WATER), H2O, charge 0, SMILES [H]O[H]

The same reaction in each source database:
- BiGG PCD12DS_MYRS_LNA_sn2_c (Omega-6 desaturase (14:0/18:2(9Z,12Z)) (PC sn-2)): 2 H2O H2O + 2 Nicotinamide adenine dinucleotide + 2 Ferrocytochrome b5 + Phosphatidylcholine(14:0/18:2(9Z,12Z)) = 2 Nicotinamide adenine dinucleotide - reduced + O2 O2 + 2 Ferricytochrome b5 + Phosphatidylcholine(14:0/18:1(9Z))
